Plcd1 (phospholipase C, delta 1)
Rattus norvegicus, PhosphoSitePlus regulatory sites

Protein type: Carbohydrate Metabolism - inositol phosphate; EC 3.1.4.11; Phospholipase
UniProt: P10688

Modified sites with a known effect (1):
- S35 phosphorylation: LLKVKSSsWRRERFY | domain PH_12 | function: enzymatic activity, induced | note: in vitro | PMID 19681039
